sulfur carrier protein ThiS adenylyltransferase
Rhea reaction RHEA:43344

Enzyme classification: EC 2.7.7.73, sulfur carrier protein ThiS adenylyltransferase
Equation: [ThiS sulfur-carrier protein]-C-terminal Gly-Gly + ATP + H(+) = [ThiS sulfur-carrier protein]-C-terminal Gly-Gly-AMP + diphosphate
Left side:
- [ThiS sulfur-carrier protein]-C-terminal Gly-Gly: GENERIC:12909; reactive part C-terminal Gly-Gly residue (CHEBI:90778)
- ATP [ATP(4−)]: CHEBI:30616; formula C10H12N5O13P3, charge -4; SMILES Nc1ncnc2c1ncn2[C@@H]1O[C@H](COP(=O)([O-])OP(=O)([O-])OP(=O)([O-])[O-])[C@@H](O)[C@H]1O
- H(+) [hydron]: CHEBI:15378; formula H, charge 1; SMILES [H+]
Right side:
- [ThiS sulfur-carrier protein]-C-terminal Gly-Gly-AMP: GENERIC:12910; reactive part C-terminal Gly-Gly-AMP (CHEBI:90618)
- diphosphate [diphosphate(3−)]: CHEBI:33019; formula HO7P2, charge -3; SMILES O=P([O-])([O-])OP(=O)([O-])O
Reaction SMILES (left to right): *NCC(=O)NCC(=O)[O-].NC1=NC=NC2=C1N=CN2[C@@H]1O[C@H](COP(=O)([O-])OP(=O)([O-])OP(=O)([O-])[O-])[C@@H](O)[C@H]1O.[H+]>>*NCC(=O)NCC(=O)OP(=O)([O-])OC[C@H]1O[C@@H](N2C=NC3=C2N=CN=C3N)[C@H](O)[C@@H]1O.O=P([O-])([O-])OP(=O)([O-])O
Status: approved, chemically balanced.
Cross-references: EcoCyc RXN-9789; MetaCyc RXN-9789; KEGG R07459
Specific form of: [protein]-C-terminal Gly-Gly + ATP + H(+) = [protein]-C-terminal Gly-Gly-AMP + diphosphate (RHEA:56096)

Enzymes curated in Swiss-Prot (3 proteins, 3 organisms):
- Escherichia coli (strain K12): thiF, Sulfur carrier protein ThiS adenylyltransferase (P30138; experimental; PMID:9632726)
- Thermus thermophilus (strain ATCC BAA-163 / DSM 7039 / HB27): ttuC, Sulfur carrier protein adenylyltransferase (Q72J02; experimental; PMID:19037260)
- Bacillus subtilis (strain 168): thiF, Sulfur carrier protein ThiS adenylyltransferase (O31619)

Literature: PMID:11438688, PMID:15896804, PMID:16388576
